Candidate Homo sapiens genes, from OCR of the figure and alias matching: FGF1, NRG1, OSM

Caption: Four processes model of cardiac regeneration. A. Dedifferentiation. cardiac regeneration begins with dedifferentiation of preexisting differentiated cardiomyocytes after injury. It can be induced by hypoxia as well as OSM. B. Proliferation. After dedifferentiation, cardiomyocyte can start proliferation, which can be greatly enhanced by growth factors and cytokines as well as Hippo-YAP signaling pathway. C. Migration. Cardiac injury induce chemokine Cxcl12a expression and cardiomyocytes in the epicardium start to express its receptor Cxcr4b. Damage area enriched Cxcl12a expression stimulates the migration of cardiomyocytes toward the damaged area. D. Redifferentiation. When the newly formed cardiomyocytes arrive at the damaged area, they need to re-differentiate and become electrically coupled with the preexisting cardiomyocytes. OSM: Oncostain M; RA: Retinoic acid; IGF: Insulin-like growth factor; FGF1: fibroblast growth factor one; NRG1: Neuregulin 1.
Paper: Cellular and Molecular Mechanism of Cardiac Regeneration: A Comparison of Newts, Zebrafish, and Mammals. Lousanne de Wit, et al. Biomolecules. 2020 Sep;10(9):1204. PMC7564143, Figure 3
Pathway figure: Four processes model of cardiac regeneration
